Left side:
- (-)-vincadifformine [(−)-vincadifformine(1+)]: CHEBI:142771; formula C21H27N2O2, charge 1; SMILES CC[C@]12CCC[NH+]3CC[C@]4(C(=C(C(=O)OC)C1)Nc1ccccc14)[C@@H]32
- reduced [NADPH--hemoprotein reductase]: GENERIC:11964; reactive part FMNH2 (CHEBI:57618)
- O2 [dioxygen]: CHEBI:15379; formula O2, charge 0; SMILES O=O
Right side:
- (-)-minovincinine [(−)-minovincinine(1+)]: CHEBI:144373; formula C21H27N2O3, charge 1; SMILES COC(=O)C1=C2Nc3ccccc3[C@@]23CC[NH+]2CCC[C@@]([C@@H](C)O)(C1)[C@H]23
- oxidized [NADPH--hemoprotein reductase]: GENERIC:11965; reactive part FMN (CHEBI:58210)
- H2O [water]: CHEBI:15377; formula H2O, charge 0; SMILES O
- H(+) [hydron]: CHEBI:15378; formula H, charge 1; SMILES [H+]
Reaction SMILES (left to right): [H][C@]12[NH+]3CCC[C@@]1(CC)C/C(C(=O)OC)=C1/NC4=C(C=CC=C4)[C@@]12CC3.CC1=C(C)C=C2C(=C1)NC1=C(NC(=O)NC1=O)N2C[C@H](O)[C@H](O)[C@H](O)COP(=O)([O-])[O-].O=O>>[H][C@]12[NH+]3CCC[C@@]1([C@@H](C)O)C/C(C(=O)OC)=C1/NC4=C(C=CC=C4)[C@@]12CC3.CC1=C(C)C=C2C(=C1)/N=C1/C(=O)[N-]C(=O)N=C1N2C[C@H](O)[C@H](O)[C@H](O)COP(=O)([O-])[O-].[H]O[H].[H+]
Status: approved, chemically balanced.

Enzymes curated in Swiss-Prot (1 proteins, 1 organisms):
- Catharanthus roseus (Madagascar periwinkle) (Vinca rosea): T19H, Tabersonine/lochnericine 19-hydroxylase (F5BHA2; physiological direction left-to-right; experimental; PMID:31009114)

Literature: PMID:31009114

These participants make up RHEA:61052: (-)-vincadifformine + reduced [NADPH--hemoprotein reductase] + O2 = (-)-minovincinine + oxidized [NADPH--hemoprotein reductase] + H2O + H(+)
